MNXR154219: Efflux of acetaminophen-glutathione-conjugate from enterocytes into portal blood

Reaction: H(+) (MNXM1) [side 1] + acetaminophen glutathione conjugate (MNXM2629) [side 2] + ADP (MNXM40333) [side 1] + phosphate (MNXM9) [side 1] = acetaminophen glutathione conjugate (MNXM2629) [side 1] + ATP (MNXM3) [side 1] + H2O (WATER) [side 1]
Mass and charge balanced. Transport between compartments.
Compounds:
- H(+) (MNXM1; mnx:PROTON), H, charge 1, SMILES [H+]
- acetaminophen glutathione conjugate (MNXM2629; chebi:32639), C18H24N4O8S, charge 0, SMILES CC(=O)NC1=CC=C(O)C(SC[C@H](NC(=O)CC[C@H](N)C(=O)O)C(=O)NCC(=O)O)=C1
- ADP (MNXM40333; chebi:456216), C10H12N5O10P2, charge -3, SMILES NC1=NC=NC2=C1N=CN2[C@@H]1O[C@H](COP(=O)([O-])OP(=O)([O-])[O-])[C@@H](O)[C@H]1O
- phosphate (MNXM9; chebi:43474), HO4P, charge -2, SMILES [H]OP(=O)([O-])[O-]
- ATP (MNXM3; chebi:30616), C10H12N5O13P3, charge -4, SMILES NC1=NC=NC2=C1N=CN2[C@@H]1O[C@H](COP(=O)([O-])OP(=O)([O-])OP(=O)([O-])[O-])[C@@H](O)[C@H]1O
- H2O (WATER; mnx:WATER), H2O, charge 0, SMILES [H]O[H]

The same reaction in each source database:
- BiGG ACMPGLUTtep (Efflux of acetaminophen-glutathione-conjugate from enterocytes into portal blood): ADP C10H12N5O10P2 [cytosol] + H+ [cytosol] + Phosphate [cytosol] + Acetaminophen-glutathione-conjugate [extracellular] = ATP C10H12N5O13P3 [cytosol] + H2O H2O [cytosol] + Acetaminophen-glutathione-conjugate [cytosol]
